Tef (MGI:MGI:98663)
GO-CAM causal activity model. Organism: Mus musculus.

Annotated activities:
- Tef has double-stranded DNA binding [PMID 1916262]
- Tef acts causally upstream of or within positive regulation of transcription by RNA polymerase II [PMID 1916262]
- Tef has protein binding; input Tef [PMID 1916262]